Transcription factor: SMARCA4 (SWI/SNF related BAF chromatin remodeling complex subunit ATPase 4)
Species: Homo sapiens
Database: TRRUST v2
Content: regulatory links found by sentence-based text mining and checked by hand

Activated targets (5):
- MECOM (MDS1 and EVI1 complex locus): PMID 14555651
- ABCG2 (ATP binding cassette subfamily G member 2 (JR blood group)): PMID 18234970
- CDKN1A (cyclin dependent kinase inhibitor 1A): PMID 14729964
- CDKN2A (cyclin dependent kinase inhibitor 2A): PMID 14604992
- CDH1 (cadherin 1): PMID 20418909

Repressed targets (3):
- CCND1 (cyclin D1): PMID 18239461
- CD44 (CD44 molecule (IN blood group)): PMID 14604992
- FOS (Fos proto-oncogene, AP-1 transcription factor subunit): PMID 10082538

Targets, direction not stated (1):
- CAD (carbamoyl-phosphate synthetase 2, aspartate transcarbamylase, and dihydroorotase): PMID 14559996
